# 2-aminomuconate deaminase (2-hydroxymuconate-forming)
EC 3.5.99.11
Class: Hydrolases > Acting on carbon-nitrogen bonds, other than peptide bonds > In other compounds
Systematic name: 2-aminomuconate aminohydrolase [(2Z,4E)-2-hydroxyhexa-2,4-dienedioate-forming]
Also called: cnbZ (gene name)

## Reaction
- 2-aminomuconate + H2O = (2Z,4E)-2-hydroxyhexa-2,4-dienedioate + NH3

## Reactions in KEGG
- 2-Aminomuconate + H2O <=> 2-Hydroxymuconate + Ammonia (R11532)

## Substrates
- 2-aminomuconate; H2O

## Products
- (2Z,4E)-2-hydroxyhexa-2,4-dienedioate; NH3

## Comment
- The enzyme, characterized from the bacterium Comamonas testosteroni CNB-1, converts 2-aminomuconate to 2-hydroxyhexa-2,4-dienedioate, unlike the enzymes from Pseudomonas, which produce (3E)-2-oxohex-3-enedioate (see EC 3.5.99.5, 2-aminomuconate deaminase). The enzyme also acts on 2-amino-5-chloromuconate.

## Orthologs
- 2-aminomuconate deaminase (2-hydroxymuconate-forming) (cnbZ, K20931)

## History
- EC 3.5.99.11 created 2016 as EC 3.5.1.120, transferred 2017 to EC 3.5.99.11

## References
- Liu L et al. A novel deaminase involved in chloronitrobenzene and nitrobenzene degradation with Comamonas sp. strain CNB-1. J Bacteriol 189:2677-82 (2007) PMID:17259310
